RHEA:55208: (4R)-hydroxysphinganine 1-phosphate = (2R)-hydroxyhexadecanal + phosphoethanolamine

Left side:
- (4R)-hydroxysphinganine 1-phosphate [phytosphingosine 1-phosphate(1−)]: CHEBI:64795; formula C18H39NO6P, charge -1; SMILES CCCCCCCCCCCCCC[C@@H](O)[C@@H](O)[C@@H]([NH3+])COP(=O)([O-])[O-]
Right side:
- (2R)-hydroxyhexadecanal [(R)-2-hydroxyhexadecanal]: CHEBI:138635; formula C16H32O2, charge 0; SMILES CCCCCCCCCCCCCC[C@@H](O)C=O
- phosphoethanolamine [O-phosphonatoethanaminium(1−)]: CHEBI:58190; formula C2H7NO4P, charge -1; SMILES [NH3+]CCOP(=O)([O-])[O-]
Reaction SMILES (left to right): CCCCCCCCCCCCCC[C@@H](O)[C@@H](O)[C@@H]([NH3+])COP(=O)([O-])[O-]>>[H]C(=O)[C@H](O)CCCCCCCCCCCCCC.[NH3+]CCOP(=O)([O-])[O-]
Status: approved, chemically balanced.
Specific form of: a sphingoid 1-phosphate = a fatty aldehyde + phosphoethanolamine (RHEA:39999)

Enzymes curated in Swiss-Prot (1 proteins, 1 organisms):
- Saccharomyces cerevisiae (strain ATCC 204508 / S288c) (Baker's yeast): DPL1, Sphingosine-1-phosphate lyase (Q05567; physiological direction left-to-right; experimental; PMID:18487605, PMID:25345524)

Literature: PMID:25345524
